YNCL0036C (SGD:S000006762)
GO-CAM causal activity model. Organism: Saccharomyces cerevisiae S288C.

Annotated activities:
- YNCL0036C acts in translational elongation [curator inference: PMID 9023104]
- YNCL0036C has triplet codon-amino acid adaptor activity [match to sequence model: PMID 9023104]
Other statements:
- YNCL0036C (located in cytosol) [curator inference: PMID 9023104]